A biochemical reaction

Equation
2 2-Acetylphloroglucinol <=> 2,4-Diacetylphloroglucinol + Phloroglucinol

Compounds
  Phloroglucinol (C02183, C6H6O3)
  2-Acetylphloroglucinol (C21895, C8H8O4)
  2,4-Diacetylphloroglucinol (C21896, C10H10O5)

Substrate-product pairs
  Phloroglucinol / 2-Acetylphloroglucinol (RC00801)
  2-Acetylphloroglucinol / 2,4-Diacetylphloroglucinol (RC00801)

This reaction is 2-acetylphloroglucinol C-acetyltransferase.
KEGG reaction R12087

Enzymes
  2-acetylphloroglucinol acetyltransferase (EC 2.3.1.272)

Orthologs
  2-acetylphloroglucinol acetyltransferase (phlA, K22838)
  2-acetylphloroglucinol acetyltransferase (phlC, K22839)
  2-acetylphloroglucinol acetyltransferase (phlB, K22840)

Cross-references
  RHEA: 48239
